microRNA: rno-let-7c-5p
Species: Rattus norvegicus
Database: miRTarBase
Content: experimentally tested microRNA to target interactions; genes are those of the organism named

Repressed targets with strong evidence (1):
- Faslg (Fas ligand): Luciferase reporter assay, qRT-PCR, Western blotting (site GGGUGGGUCUACUUGCUACCUCA); PMID 33054503
